One subsystem of Published model iRS605_fixed, a genome-scale metabolic model of an organism that the file does not name: 5 reactions.
The model file names no subsystems; reactions are grouped by the subsystem or pathway that their identifiers have in BiGG, VMH, KEGG or MetaCyc, so a group may be only a fragment of its pathway.

1. Glycerophosphodiester phosphodiesterase (sn-Glycero-3-phosphocholine), EC 3.1.4.2, 3.1.4.46
   sn-Glycero-3-phosphocholine + H2O -> Choline + sn-Glycerol 3-phosphate + H+  (cytosol)

2. Choline kinase, EC 2.7.1.32
   ATP + Choline -> ADP + Choline phosphate + H+  (cytosol)

3. glycerol-3-phosphate dehydrogenase (menaquinone 7)
   sn-Glycerol 3-phosphate + Menaquinone 7 -> Dihydroxyacetone phosphate + Menaquinol 7  (cytosol)

4. Glycerophosphodiester phosphodiesterase (Glycerophosphoethanolamine), EC 3.1.4.2, 3.1.4.46
   sn-Glycero-3-phosphoethanolamine + H2O -> Ethanolamine + sn-Glycerol 3-phosphate + H+  (cytosol)

5. Glycerophosphodiester phosphodiesterase (Glycerophosphoglycerol), EC 3.1.4.46
   Glycerophosphoglycerol + H2O -> sn-Glycerol 3-phosphate + Glycerol + H+  (cytosol)

Subsystem: Glycerophospholipid metabolism